Fosb: innate immunity interactions
Curated in InnateDB. Organism: Mus musculus.

- Rela (p65) physically associates with the Fosb enhancer (physical association; Fosb DNA). chromatin immunoprecipitation assay, macrophage, bone marrow, PMID 23932714